# KCNB1 homotetramer

Organism: Homo sapiens
Source: CORUM
Cell line: CHO-K1 cells
Purification: biochemical
Reference: PMID 29264390

Subunits (1):
- KCNB1 (potassium voltage-gated channel subfamily B member 1): Potassium voltage-gated channel subfamily B member 1; 4 copies

Functions: voltage-gated potassium channel activity
Drugs: KCNB1 is susceptible to inhibition by a number of compounds of different classes including classic K+ channel blockers tetraethylammonium (TEA) and 4-aminopyridine (PMID: 8301258).
